alpha-D-Galactosyl-1,3-beta-D-galactosyl-1,4-N-acetyl-D-glucosamine (cpd02944) in ModelSEED biochemistry

formula C20H35NO16, charge 0, mass 545.0; SMILES CC(=O)NC1[C@H](O)O[C@H](CO)[C@@H](O[C@@H]2O[C@H](CO)[C@H](O)[C@H](O[C@H]3O[C@H](CO)[C@H](O)[C@H](O)[C@H]3O)[C@H]2O)[C@@H]1O; InChIKey NNISLDGFPWIBDF-LKTSHGCLSA-N

Synonyms: alpha-D-galactosyl-(1,3)-beta-D-galactosyl-(1,4)-N-acetyl-D-glucosamine

KEGG C04847; MetaCyc ALPHA-D-GALACTOSYL-13-BETA-D-GALACTOS

Formed in:
- UDP-galactose + N-Acetyllactosamine <=> UDP + H+ + alpha-D-Galactosyl-1,3-beta-D-galactosyl-1,4-N-acetyl-D-glucosamine (rxn03123, EC 2.4.1.87)
- N-Acetyllactosamine + UDP-D-galactopyranose <=> UDP + H+ + alpha-D-Galactosyl-1,3-beta-D-galactosyl-1,4-N-acetyl-D-glucosamine (rxn42833, EC 2.4.1.87)